Curated chemical-gene interactions, Comparative Toxicogenomics Database
Organism: Sus scrofa

Effects on cell and tissue processes:
- [Bungarotoxins affects metabolic process] which results in increased abundance of the compound, in Serum (PMID 34343594)

Compound: beta-glucono-1,5-lactone (MeSH C010730)
